deoxypyridinoline
Mus musculus, Comparative Toxicogenomics Database, MeSH C036020

Effects on cell and tissue processes:
- [Estrogens deficiency results in increased positive regulation of bone resorption] which results in increased secretion of deoxypyridinoline, in Urine (PMID 30453296)
- Vitamin K 3 inhibits the reaction [[Estrogens deficiency results in increased positive regulation of bone resorption] which results in increased secretion of deoxypyridinoline], in Urine (PMID 30453296)
